One subsystem of Sco-GEM, a genome-scale metabolic model of Streptomyces coelicolor A3(2): 3 reactions and 3 genes.
The model file names no subsystems; reactions are grouped by the subsystem or pathway that their identifiers have in BiGG, VMH, KEGG or MetaCyc, so a group may be only a fragment of its pathway.

reaction | equation | compartment | EC | gene rule | PMID
adenylate kinase (Inorganic triphosphate, irreversible) | AMP + Inorganic triphosphate => ADP + Diphosphate | cytoplasm | 2.7.4.3 | adk | -
CTP synthase (NH3) | ATP + Ammonium + UTP => ADP + CTP + 2 H+ + Phosphate | cytoplasm | 6.3.4.2 | pyrG | -
5-Methylcytosine aminohydrolase | 5-Methylcytosine + H2O + H+ => Ammonium + Thymine | cytoplasm | 3.5.4.1 | SCD82.05c | -

Subsystem: Nucleotide Metabolism